Pathway figure: Activation of the cGAS-STING signaling pathway
Paper: The cGAS-STING pathway at the crossroads of neuroimmunology: bridging innate immunity to aging and neurodegeneration. Zheng Wu, et al. Biomark Res. 2026;14(NA). PMC13015178, F3
Candidate Homo sapiens genes, from OCR of the figure and alias matching: TBK1, IRF3, STAT1, STAT2, IRF9, CGAS

Caption: Activation of the cGAS-STING signaling pathway. The positively charged N- and C-termini of cGAS bind to negatively charged DNA, which stimulates the production of cGAMP. cGAMP then binds to and activates STING, a protein located in the endoplasmic reticulum (ER). Once activated, STING translocates to the Golgi apparatus, where it recruits and activates TBK1 and IKK. These kinases then phosphorylate IRF3 and release NF-κB dimers, respectively, facilitating the translocation of IRF3 and NF-κB into the nucleus. In the nucleus, IRF3 and NF-κB dimers bind to specific DNA sequences, regulating the transcription of interferons (IFNs). When IFNs bind to their receptors, this activates the receptor, causing JAKs activation (Janus kinases, specifically JAK1 and TYK2, come into close proximity and phosphorylate one another). Activated JAKs then phosphorylate tyrosine residues on the receptor, forming a receptor complex that serves as a docking site for STAT proteins (signal transducer and activator of transcription). The receptor complex recruits and activates STAT proteins, which then dimerize and bind to IRF9, forming the ISGF3 complex. This complex translocates to the nucleus, leading to the expression of interferon-stimulated genes. ER: endoplasmic reticulum; IFNs: type I interferons; IKK: IκB kinase; IRF3: interferon regulatory factor 3; IRF9: interferon regulatory factor 9; ISGF3: interferon-stimulated gene factor 3; JAKs: associated Janus kinases; NF-κB: nuclear factor kappa-light-chain-enhancer of activated B cells; STAT: signal transducer and activator of transcription; TBK1: TANK-binding kinase 1. The figure was created with BioRender.com
